Candidate Homo sapiens genes, from OCR of the figure and alias matching: PTCH1, GLI1, SMO

Caption: Hedgehog signaling pathway in cancers -Type IIIb-Reverse Paracrine Ligand-dependent cancers
Paper: Hedgehog signaling pathway: A novel target for cancer therapy: Vismodegib, a promising therapeutic option in treatment of basal cell carcinomas. Afroz Abidi. Indian J Pharmacol. 2014 Jan-Feb;46(1):3-12. PMC3912804, F2d
Pathway figure: Hedgehog signaling pathway in cancers -Type IIIb-Reverse Paracrine Ligand-dependent cancers
